PPP1R2P1 (Homo sapiens): relations recorded in HumanCyc
Pathway Commons derived these pairs by rule from the database's reactions. Any PMIDs belong to those reactions, and may not test the pair.

PPP1R2P1 catalyses a step that precedes the step catalysed by GALNT1 [PMID 7592619, 8690719]; GALNT10; GALNT11; GALNT12; GALNT13; GALNT14; GALNT15; GALNT16; GALNT17; GALNT18; GALNT2; GALNT3; GALNT4; GALNT5; GALNT6; GALNT7; GALNT8; GALNT9; GALNTL6; OGT [PMID 2137449]; SELENOO [PMID 30270044].